# The FezAB Iron Transporter (FezAB) Family (TC 9.A.83)

Transporter Classification Database family. Class 9: Incompletely Characterized Transport Systems; subclass 9.A: Recognized transporters of unknown biochemical mechanism.

The FezAB Iron Transporter (FezAB) Family Iron is indispensable for almost all forms of life but toxic at elevated levels. To survive within their hosts, bacterial pathogens have evolved iron uptake, storage and detoxification strategies to maintain iron homeostasis. Three Gram-negative environmental anaerobes produce iron-containing ferrosome granules. The Gram-positive bacterium Clostridioides difficile is the leading cause of nosocomial and antibiotic-associated infections in the USA. Pi et al. 2023 reported that C. difficile undergoes an intracellular iron biomineralization process and stores iron in membrane-bound ferrosome organelles containing non-crystalline iron phosphate biominerals. They found that a membrane protein (FezA) and a P1B6-ATPase transporter (FezB), repressed by both iron and the ferric uptake regulator Fur, are required for ferrosome formation and play an important role in iron homeostasis during transition from iron deficiency to excess. Ferrosomes are often localized adjacent to cellular membranes as shown by cryo-electron tomography. Using two mouse models of C. difficile infection, Pi et al. 2023 demonstrated that the ferrosome system is activated in the inflamed gut to combat calprotectin-mediated iron sequestration and is important for bacterial colonization and survival during C. difficile infection.